CWI signaling pathway
Cell Wall Integrity Signaling in Saccharomyces cerevisiae. David E. Levin. Microbiol Mol Biol Rev. 2005 Jun;69(2):262-291. PMC1197416, F1

CWI signaling pathway. Signals are initiated at the plasma membrane (PM) through the cell surface sensors Wsc1, -2, and -3, Mid2, and Mtl1. The extracellular domains of these proteins are highly O-mannosylated. Together with PI4,5P2, which recruits the Rom1/2 GEFs to the plasma membrane, the sensors stimulate nucleotide exchange on Rho1. Relative input of each sensor is indicated by the width of the arrows. Rho1 activates five effectors, including the Pkc1-MAP kinase cascade, the β1,3-glucan synthase (GS), the Bni1 formin protein, the exocyst component Sec3, and the Skn7 transcription factor. Additional regulatory inputs from the Tus1 GEF, the inhibitory Rho1 GAPs, and the Pkh1/2 protein kinases are indicated. Pkh1/2 are activated by phytosphingosine (PHS). The MAP kinase cascade, which is comprised of Bck1, Mkk1/2, and Mpk1, is activated by Pkc1. Several MAP kinase phosphatases downregulate Mpk1. Two transcription factors, Rlm1 and the SBF complex (Swi4/Swi6), are targets of the MAP kinase.

Automatic matches of the figure's words to Homo sapiens gene names (unchecked): GLI3, RIMS1, GNAL, GNAS, LRG1, ROM1
